# hsa-miR-29b-1-5p

Organism: Homo sapiens
Source: DIANA-TarBase

Experimentally supported targets (152):
ABR, ADNP, ANPEP, ANXA2, AP3B1, ARHGAP35, ARPC2, ATP11B, ATP6V0E1, BAG6, BCL9L, BFAR, CAMK2N1, CASP3, CCDC88A, CDC42EP3, CDV3, CEBPD, CLCN7, CLEC2B, CLN3, COG5, COL3A1, COPA, CREBBP,
CTNNB1, CUX1, DCUN1D4, DDX1, DENND4A, DENND5B, DHTKD1, DIP2B, DNAJC13, DYNC1H1, E2F8, ECE1, EEF2K, EFR3A, EIF3I, EIF3K, ELF1, ELP1, EMC4, EML5, EP300, FAF2, FAM167A, FNDC3A, FRMD6,
GEMIN8, GFOD2, GIGYF2, GM2A, GPATCH8, HERPUD1, HIVEP1, HUWE1, ICE1, IGF1R, INSIG1, IRF2, IWS1, KAT6A, KCTD12, KDM2A, KDM3A, KDM5A, KHSRP, KMT2D, LARP1, LIN9, LRCH1, MAFG, MARF1,
MAT2A, MATR3, METTL15, MIDEAS, MIER3, MINK1, MNX1, MYO9B, N4BP2L2, NFX1, NIN, NR2F2, NRDE2, NUP153, NUP62, OSER1, PANK3, PATL1, PCGF3, PDE4B, PDE4DIP, PEX13, PHF21A, PKN2, PLD6,
PNN, POU2F2, PPARA, PRMT5, PRPF8, PRRC2B, PRRC2C, RABGAP1, RBM17, RGS1, RRAGD, RRM1, RSU1, SBF2, SCAF11, SH3GL1, SKAP1, SLC29A2, SLC35F2, SMARCA5, SON, SPRTN, SREBF2, SRPK1, ST3GAL1,
STXBP5, TBL2, TBX21, TET2, TGFB2, THSD4, TLN1, TMED4, TNRC6B, TRIOBP, TRPC4AP, TSN, TTC3, UBA6, USP11, USP24, USP54, VRK1, WNK1, YME1L1, ZC3HC1, ZG16, ZNF202, ZNF217, ZNF445,
ZNF484, ZNF800
